Kinetic measurements of one enzymatic reaction
Candida albicans: glucan 1,3-beta-glucosidase (EC 3.2.1.58), XOG1 (P29717). Source: Hydrolase and transferase activities of the beta-1,3-exoglucanase of Candida albicans (PMID 10469155).
  - forward direction; rate law Michaelis-Menten; pH 5.6, 30 °C; Km(Laminaritetraose) 0.005 M, kcat 122 s^-1, kcat/Km(Laminaritetraose) 2.44e+04 M^-1 s^-1, concentration(Laminaritetraose) 0.0002 to 0.008 M
Hordeum vulgare: glucan 1,4-beta-glucosidase (EC 3.2.1.74).
  - forward direction; rate law Michaelis-Menten; pH 5, 37 °C; Km(Laminaritetraose) 0.00052 ± 4e-05 M, kcat 0.01 ± 0.001 s^-1, kcat/Km(Laminaritetraose) 20 ± 1 M^-1 s^-1

Reaction: H2O + Laminaritetraose <-> beta-D-Glucose + Laminaritriose (SABIO-RK)